Taurine (part 1 of 2)
Mus musculus, Comparative Toxicogenomics Database, MeSH D013654

Taurine results in decreased expression of protein:
- Dct, Mitf, Tyr, Tyrp1 (PMID 20804622)

Taurine results in increased expression of protein:
- Sirt1, Slc6a6 (PMID 32017914)

Taurine results in increased expression of mRNA:
- Sirt1 (PMID 32017914)

Interactions in context:
- [NR1H4 protein affects the susceptibility to Taurine] which affects the expression of ACACA mRNA (PMID 32062620)
- Taurine inhibits the reaction [Arsenic Trioxide results in increased expression of ACTA2 protein] (PMID 30677399)
- Taurine inhibits the reaction [Carbon Tetrachloride results in increased expression of ACTA2 protein] (PMID 36310519)
- Taurine inhibits the reaction [Arsenic Trioxide results in increased expression of ADGRE1 protein] (PMID 30237538)
- Taurine inhibits the reaction [Arsenic Trioxide results in decreased phosphorylation of AKT1 protein] (PMID 30362509)
- [3-methyladenine co-treated with Taurine] inhibits the reaction [1-nitropyrene results in decreased expression of ATP5PD mRNA] (PMID 29078374)
- BMAL1 gene mutant form results in increased abundance of Taurine (PMID 27056296)
- Taurine inhibits the reaction [Arsenic Trioxide results in increased activity of and results in increased cleavage of CASP1 protein] (PMID 30237538)
- Taurine inhibits the reaction [Cadmium Chloride results in decreased activity of CAT protein] (PMID 18548748, 18561905)
- Taurine inhibits the reaction [Potassium Dichromate results in decreased activity of CAT protein] (PMID 15621940)
- Taurine inhibits the reaction [sodium arsenite results in decreased activity of CAT protein] (PMID 17624716)
- CDO1 protein results in increased chemical synthesis of Taurine (PMID 40369079)
- Taurine inhibits the reaction [[Paraquat co-treated with Maneb] results in increased phosphorylation of CHUK protein] (PMID 29568078)
- Taurine inhibits the reaction [Arsenic Trioxide results in increased expression of CTSB protein] (PMID 30237538)
- Taurine inhibits the reaction [[Paraquat co-treated with Maneb] results in increased expression of CYBB protein] (PMID 29568078)
- Taurine inhibits the reaction [[lead acetate results in increased abundance of Lead] which results in decreased expression of CYP11A1 mRNA] (PMID 36484981)
- Taurine inhibits the reaction [Acetaminophen results in increased activity of CYP2E1 protein] (PMID 20166895)
- Taurine inhibits the reaction [Acetaminophen results in increased expression of CYP2E1 protein] (PMID 20067817)
- Taurine inhibits the reaction [Arsenic Trioxide results in decreased expression of DBH mRNA] (PMID 23392890)
- [Taurine co-treated with azelaic acid] results in decreased expression of DCT protein (PMID 20804622)
- Taurine inhibits the reaction [arsenite results in increased expression of DDIT3 protein] (PMID 25547999)
- Taurine inhibits the reaction [DMD gene mutant form results in increased expression of RELA protein modified form] (PMID 26930420)
- Taurine inhibits the reaction [DMD gene mutant form results in increased expression of SIRT1 mRNA] (PMID 26930420)
- Taurine inhibits the reaction [Arsenic Trioxide results in decreased expression of FASN mRNA] (PMID 30237538)
- Taurine inhibits the reaction [Arsenic Trioxide results in increased expression of FBP1 mRNA] (PMID 30362509)
- Taurine inhibits the reaction [Arsenic Trioxide results in increased expression of FOXO1 mRNA] (PMID 30362509)
- Taurine inhibits the reaction [Arsenic Trioxide results in increased expression of G6PC1 mRNA] (PMID 30362509)
- Taurine inhibits the reaction [Cadmium Chloride results in decreased activity of G6PD protein] (PMID 18548748, 18561905)
- Taurine inhibits the reaction [Arsenic Trioxide results in decreased expression of GCK mRNA] (PMID 30362509)
- [NR1H4 protein affects the susceptibility to Taurine] which affects the activity of GPT protein (PMID 32062620)
- Taurine inhibits the reaction [Carbon Tetrachloride results in increased activity of GPT protein] (PMID 36310519)
- Taurine inhibits the reaction [Arsenic Trioxide results in increased phosphorylation of GSK3B protein] (PMID 30362509)
- Taurine inhibits the reaction [Cadmium Chloride results in decreased activity of GSR protein] (PMID 18548748, 18561905)
- Taurine inhibits the reaction [sodium arsenite results in decreased activity of GSR protein] (PMID 17624716)
- [NR1H4 protein affects the susceptibility to Taurine] which affects the expression of GSTA1 mRNA (PMID 32062620)
- Taurine inhibits the reaction [Arsenic Trioxide results in decreased phosphorylation of GYS1 protein] (PMID 30362509)
- [NR1H4 protein affects the susceptibility to Taurine] which affects the expression of HMOX1 mRNA (PMID 32062620)
- Taurine inhibits the reaction [[lead acetate results in increased abundance of Lead] which results in decreased expression of HSD17B10 mRNA] (PMID 36484981)
- Taurine inhibits the reaction [[lead acetate results in increased abundance of Lead] which results in decreased expression of HSD3B mRNA] (PMID 36484981)
- Taurine inhibits the reaction [arsenite results in increased expression of HSPA5 protein] (PMID 25547999)
- IDH2 protein mutant form results in increased abundance of Taurine (PMID 27469509)
- Triazines inhibits the reaction [IDH2 protein mutant form results in increased abundance of Taurine] (PMID 27469509)
- Taurine inhibits the reaction [Arsenic Trioxide results in increased expression of IL10 protein] (PMID 30237538)
- Taurine inhibits the reaction [Arsenic Trioxide results in increased expression of IL1B protein] (PMID 30237538)
- Taurine inhibits the reaction [[Paraquat co-treated with Maneb] results in increased expression of IL1B mRNA] (PMID 29568078)
- [Taurine co-treated with 3-methyladenine] inhibits the reaction [1-nitropyrene results in increased secretion of IL6 protein] (PMID 29078374)
- Taurine inhibits the reaction [Arsenic Trioxide results in increased expression of IL6 protein] (PMID 30237538)
- Taurine inhibits the reaction [Arsenic Trioxide results in increased expression of LAMP1 protein] (PMID 30237538)
- LEPR affects the abundance of Taurine (PMID 20567778)
- Taurine inhibits the reaction [Arsenic Trioxide results in increased cleavage of MAP1LC3B protein] (PMID 30677399)
- Taurine inhibits the reaction [Arsenic Trioxide results in increased expression of MAP1LC3B protein] (PMID 30237538)
- [Taurine co-treated with azelaic acid] results in increased phosphorylation of and results in increased activity of MAPK1 protein (PMID 20804622)
- [Taurine co-treated with azelaic acid] results in increased phosphorylation of and results in increased activity of MAPK3 protein (PMID 20804622)
- [Taurine co-treated with azelaic acid] results in decreased expression of MITF protein (PMID 20804622)
- Taurine inhibits the reaction [Arsenic Trioxide results in increased expression of MPO protein] (PMID 30237538)
- Taurine inhibits the reaction [[Paraquat co-treated with Maneb] affects the localization of NCF1 protein] (PMID 29568078)
- Taurine inhibits the reaction [[Paraquat co-treated with Maneb] results in increased expression of NCF1 protein] (PMID 29568078)
- [3-methyladenine co-treated with Taurine] inhibits the reaction [1-nitropyrene results in decreased expression of NDUFA1 mRNA] (PMID 29078374)
- [3-methyladenine co-treated with Taurine] inhibits the reaction [1-nitropyrene results in decreased expression of NDUFA2 mRNA] (PMID 29078374)
- [3-methyladenine co-treated with Taurine] inhibits the reaction [1-nitropyrene results in decreased expression of NDUFC2 mRNA] (PMID 29078374)
- [3-methyladenine co-treated with Taurine] inhibits the reaction [1-nitropyrene results in decreased expression of NDUFS4 mRNA] (PMID 29078374)
- Taurine inhibits the reaction [[Paraquat co-treated with Maneb] results in increased degradation of and results in increased phosphorylation of NFKBIA protein] (PMID 29568078)
- Taurine inhibits the reaction [Arsenic Trioxide results in increased expression of NLRP3 protein] (PMID 30237538)
- Taurine inhibits the reaction [[Paraquat co-treated with Maneb] results in increased expression of NOS2 mRNA] (PMID 29568078)
- NR1H4 protein affects the susceptibility to Taurine (PMID 32062620)
- [NR1H4 protein affects the susceptibility to Taurine] which affects the expression of SCD1 mRNA (PMID 32062620)
- Taurine inhibits the reaction [Arsenic Trioxide results in increased expression of PCK1 mRNA] (PMID 30362509)
- Taurine inhibits the reaction [Arsenic Trioxide results in decreased expression of PKLR mRNA] (PMID 30362509)
- Taurine inhibits the reaction [Arsenic Trioxide results in decreased expression of PPARG protein] (PMID 30362509)
- Taurine inhibits the reaction [Arsenic Trioxide results in increased expression of PPARGC1A mRNA] (PMID 30362509)
- Taurine inhibits the reaction [[Paraquat co-treated with Maneb] results in increased phosphorylation of RELA protein] (PMID 29568078)
- Taurine inhibits the reaction [Arsenic Trioxide results in decreased expression of SDHA protein] (PMID 19422848)
- 6-chloro-2,3,4,9-tetrahydro-1H-carbazole-1-carboxamide inhibits the reaction [Taurine results in increased expression of SIRT1 mRNA] (PMID 32017914)
- 6-chloro-2,3,4,9-tetrahydro-1H-carbazole-1-carboxamide inhibits the reaction [Taurine results in increased expression of SIRT1 protein] (PMID 32017914)
- Taurine inhibits the reaction [Arsenic Trioxide results in decreased expression of SLC2A2 protein] (PMID 30362509)
- SLCO1A1 protein affects the abundance of Taurine (PMID 21561886)
- SLCO1A4 protein affects the abundance of Taurine (PMID 21561886)
- Taurine inhibits the reaction [[Paraquat co-treated with Maneb] promotes the reaction [SNCA protein binds to SNCA protein]] (PMID 29568078)
- Taurine inhibits the reaction [Arsenic Trioxide results in decreased expression of SQSTM1 protein] (PMID 30237538, 30677399)
- Taurine inhibits the reaction [[lead acetate results in increased abundance of Lead] which results in decreased expression of STAR mRNA] (PMID 36484981)
- Taurine inhibits the reaction [Arsenic Trioxide results in decreased expression of TH mRNA] (PMID 23392890)
- Taurine inhibits the reaction [Arsenic Trioxide results in decreased expression of THRB mRNA] (PMID 23392932)
- Taurine inhibits the reaction [Arsenic Trioxide results in decreased expression of THRB protein] (PMID 23392932)
- Taurine inhibits the reaction [Arsenic Trioxide results in increased expression of TNF protein] (PMID 30237538)
- Taurine inhibits the reaction [[Paraquat co-treated with Maneb] results in increased expression of TNF mRNA] (PMID 29568078)
- Taurine inhibits the reaction [Arsenic Trioxide results in decreased expression of TPH1 mRNA] (PMID 23392890)
- [Taurine co-treated with azelaic acid] results in decreased activity of TYR protein (PMID 20804622)
- [Taurine co-treated with azelaic acid] results in decreased expression of TYR protein (PMID 20804622)
- [Taurine co-treated with azelaic acid] results in decreased expression of TYRP1 protein (PMID 20804622)

Effects on cell and tissue processes:
- [NR1H4 protein affects the susceptibility to Taurine] which affects alkaline phosphatase activity, in Serum (PMID 32062620)
- Taurine inhibits the reaction [Carbon Tetrachloride results in increased alkaline phosphatase activity], in Serum (PMID 36310519)
- [bisphenol A affects amino acid metabolic process] which results in decreased abundance of Taurine, in Plasma (PMID 36432690)
- [[bisphenol A co-treated with Resveratrol co-treated with Corn Oil] affects amino acid metabolic process] which results in decreased abundance of Taurine, in Plasma (PMID 36432690)
- Metformin inhibits the reaction [[[sodium arsenate results in increased abundance of Arsenic] which affects amino acid metabolic process] which results in decreased abundance of Taurine], in Plasma (PMID 37759824)
- Resveratrol inhibits the reaction [[[sodium arsenate results in increased abundance of Arsenic] which affects amino acid metabolic process] which results in decreased abundance of Taurine], in Plasma (PMID 37759824)
- [[sodium arsenate results in increased abundance of Arsenic] which affects amino acid metabolic process] which results in decreased abundance of Taurine, in Plasma (PMID 37759824)
- Taurine inhibits the reaction [Cadmium Chloride results in increased apoptotic chromosome condensation], in Brain (PMID 18548748)
- Taurine inhibits the reaction [[[lead acetate results in increased abundance of Lead] which affects ATP metabolic process] which results in decreased abundance of Adenosine Triphosphate], in Spermatozoa (PMID 36484981)
- Taurine inhibits the reaction [manganese chloride results in increased ATP metabolic process], in Brain, Mitochondria (PMID 30152904)
- Taurine inhibits the reaction [[manganese chloride results in increased ATP metabolic process] which results in decreased abundance of Adenosine Triphosphate], in Brain, Mitochondria (PMID 30152904)
- Taurine inhibits the reaction [Arsenic Trioxide results in increased autolysosome], in Liver (PMID 30237538)
- Taurine inhibits the reaction [Arsenic Trioxide results in increased autophagosome], in Liver (PMID 30237538)
- [NR1H4 protein affects the susceptibility to Taurine] which affects bile acid metabolic process, in Liver (PMID 32062620)
- [[NR1H4 protein affects the susceptibility to Taurine] which affects bile acid metabolic process] which affects the abundance of Taurocholic Acid, in Liver (PMID 32062620)
- [[NR1H4 protein affects the susceptibility to Taurine] which affects bile acid metabolic process] which affects the abundance of tauromuricholic acid, in Liver (PMID 32062620)
- Taurine results in decreased cadmium ion transport, in Brain (PMID 18548748)
- Taurine inhibits the reaction [[lead acetate results in increased abundance of Lead] which results in decreased cellular metabolic process], in Spermatozoa (PMID 36484981)
- Taurine inhibits the reaction [Cadmium Chloride results in increased cellular response to DNA damage stimulus], in Brain (PMID 18548748)
- Taurine inhibits the reaction [[[lead acetate results in increased abundance of Lead] which results in increased detection of oxidative stress] which results in decreased abundance of Glutathione], in Testis (PMID 36484981)
- Taurine inhibits the reaction [[[lead acetate results in increased abundance of Lead] which results in increased detection of oxidative stress] which results in decreased abundance of Glutathione], in Spermatozoa (PMID 36484981)
- Taurine inhibits the reaction [[[lead acetate results in increased abundance of Lead] which results in increased detection of oxidative stress] which results in increased abundance of Glutathione Disulfide], in Testis (PMID 36484981)
- Taurine inhibits the reaction [[[lead acetate results in increased abundance of Lead] which results in increased detection of oxidative stress] which results in increased abundance of Glutathione Disulfide], in Spermatozoa (PMID 36484981)
- Taurine inhibits the reaction [[[lead acetate results in increased abundance of Lead] which results in increased detection of oxidative stress] which results in increased abundance of Reactive Oxygen Species], in Testis (PMID 36484981)
- Taurine inhibits the reaction [[[lead acetate results in increased abundance of Lead] which results in increased detection of oxidative stress] which results in increased abundance of Reactive Oxygen Species], in Spermatozoa (PMID 36484981)
- Taurine inhibits the reaction [[[lead acetate results in increased abundance of Lead] which results in increased detection of oxidative stress] which results in increased abundance of Thiobarbituric Acid Reactive Substances], in Testis (PMID 36484981)
- Taurine inhibits the reaction [[[lead acetate results in increased abundance of Lead] which results in increased detection of oxidative stress] which results in increased abundance of Thiobarbituric Acid Reactive Substances], in Spermatozoa (PMID 36484981)
- Taurine inhibits the reaction [[[lead acetate results in increased abundance of Lead] which results in increased detection of oxidative stress] which results in increased protein oxidation], in Testis (PMID 36484981)
- Taurine inhibits the reaction [[[lead acetate results in increased abundance of Lead] which results in increased detection of oxidative stress] which results in increased protein oxidation], in Spermatozoa (PMID 36484981)
- Taurine inhibits the reaction [Arsenic Trioxide results in decreased dopamine biosynthetic process from tyrosine], in Cerebrum (PMID 23392890)
- Taurine inhibits the reaction [Arsenic Trioxide results in decreased dopamine biosynthetic process from tyrosine], in Cerebellum (PMID 23392890)
- Taurine inhibits the reaction [[Arsenic Trioxide results in decreased dopamine biosynthetic process from tyrosine] which results in decreased abundance of Dopamine], in Cerebrum (PMID 23392890)
- Taurine inhibits the reaction [[Arsenic Trioxide results in decreased dopamine biosynthetic process from tyrosine] which results in decreased abundance of Dopamine], in Cerebellum (PMID 23392890)
- [NR1H4 protein affects the susceptibility to Taurine] which affects fatty acid metabolic process, in Liver (PMID 32062620)
- [[NR1H4 protein affects the susceptibility to Taurine] which affects fatty acid metabolic process] which affects the abundance of Fatty Acids, Nonesterified, in Liver (PMID 32062620)
- Taurine inhibits the reaction [Cadmium Chloride results in decreased glutathione biosynthetic process], in Brain (PMID 18548748)
- Taurine inhibits the reaction [Cadmium Chloride results in decreased glutathione peroxidase activity], in Brain (PMID 18548748)
- Taurine inhibits the reaction [Cadmium Chloride results in decreased glutathione transferase activity], in Brain (PMID 18548748)
- Taurine inhibits the reaction [Arsenic Trioxide results in decreased glycogen biosynthetic process], in Liver (PMID 30362509)
- Taurine inhibits the reaction [Carbon Tetrachloride results in increased L-aspartate:2-oxoglutarate aminotransferase activity], in Serum (PMID 36310519)
